SP1: pathway-derived functional interactions
Reactome functional interaction network. Organism: Homo sapiens.

- SP1 acts on [activation, inhibition, same reaction] CREBBP.
- SP1 acts on [activation, same complex, same reaction, shared input] PPARA.
- SP1 acts on [activation, same complex] HDAC2, SP3.
- SP1 acts on [activation] HELLS, KLF16, MAP3K1, MAPK10, MAPK11, MAPK8, MAPK9, MYCN, PIK3R1.
- SP1 acts on [catalysis, same complex, shared input] ELL, ELL2, ELL3, ICE1, ICE2, INTS1, INTS10, INTS11, INTS12, INTS13, INTS14, INTS2, INTS3, INTS4, INTS5, INTS6, INTS7, INTS8, INTS9, NABP1, NABP2, ZC3H8.
- SP1 acts on [expression control, same complex, same reaction, shared input] E2F1, HIF1A, JUN.
- SP1 acts on [expression control, same complex, shared input] CCNK, ETS1, FOSL1, NCOA3, POU2F2, SREBF2, USF1, ZNF143.
- SP1 acts on [expression control, same reaction] HNF1A.
- SP1 acts on [expression control] ABCB1, ACACB, ACAN, ACSS2, ACTL6A, ADA, ADH6, ADIPOQ, ADRA1A, ADTRP, AFAP1L2, AGT, AGXT, AJUBA, AKAP8L, AKR1B1, ALDH1A2, ALDH3A1, ALDOA, ALOX5, ALPI, AOX1, APBB1, APEX1, APOB, APP, AR, AREG, ARID1A, ARID4A, ASCL1, ATAD2, ATF2, ATP5F1B, BAZ1B, BCAS3, BDKRB2, BMAL1, BRCA1, BTK, C3, CALCR, CALR, CAMTA1, CASZ1, CAT, CAV1, CCL2, CCL20, CCN2, CCNA1, CCNB1, CCND1, CD14, CD163, CD19, CD28, CD33, CD44, CD7, CD83, CD9, CD99, CDC25C, CDH3, CDK1, CDKN1A, CDKN1C, CDKN2B, CDKN2D, CEACAM1, CEACAM5, CETP, CGGBP1, CHD6, CHRNB4, CITED1, CLCF1, CNOT3, COL18A1, COL1A1, COL2A1, COL7A1, COX4I1, COX7A1, CPS1, CREB3L2, CSF2, CTCFL, CTSL, CXCL1, CXCR3, CYP11A1, CYP17A1, CYP19A1, CYP1A1, CYP1B1, CYP21A2, CYP27A1, CYP27B1, CYP3A4, CYP3A7, CYP7A1, DDIT4, DDX17, DEAF1, DKC1, DMRT2, DNM2, EDNRB, EFEMP1, EGFR, EHF, EIF2AK3, EIF4A1, ELP2, EPO, ERBB3, EXO1, EZH2, FAS, FBF1, FCER2, FES, FGL2, FN1, FURIN, FZD2, G6PC1, GALNS, GAST, GATA1, GATA3, GATAD2A, GATAD2B, GCLC, GFI1, GH2, GJA1, GLP1R, GLUD1, GLYAT, GOT1, GRHL3, GRIA1, GSC, GTF2H2, GUCA2A, GUCY2C, GYPC.
- SP1 acts on [expression control] H1-3, H1-4, HAS3, HBZ, HCFC1, HEY1, HIRA, HK2, HLA-DRB1, HLA-G, HMBS, HMGA2, HMOX1, HNF4A, HNRNPAB, HOMEZ, HOOK2, HOXB7, HOXB9, HRAS, HSD17B1, HSD17B4, HSPA1B, HSPA5, HSPA8, HSPB1, ID1, ID2, IGF1R, IGFBP1, IGFBP2, IGFBP3, IKZF3, IL12B, IL1A, IL1B, IL2, IL2RB, IL2RG, IL4I1, IL7, IL7R, IMPDH2, ING1, INO80C, INSR, IRF2, IRX4, ITGA2, ITGAL, ITGAM, ITGAV, ITGAX, ITGB1BP1, JUP, KANSL3, KAT6B, KDM5B, KHSRP, KIF21A, KIT, KLF1, KRT16, KRT17, KRT18, KRT19, KRT5, LCAT, LCK, LCN2, LDHA, LDHB, LEF1, LHCGR, LITAF, LRIF1, LTC4S, LTF, MAPK1, MAT2A, MAT2B, MCTS1, MEF2C, MET, MME, MMP12, MMP14, MMP2, MMP28, MMP9, MNDA, MNT, MPG, MSX2, MTOR, MUC2, MUC5AC, MXD1, MYBL1, NACC1, NFATC2IP, NFE2L1, NGFR, NOD2, NOL3, NPNT, NPY, NR3C1, NSD2, NTRK1, NUCKS1, ODC1, OPRM1, PAFAH1B1, PCK1, PCK2, PDGFB, PDGFC, PDHA1, PICALM, PIM1, PITX2, PKLR, PLAU, PLCG1, PLCG2, POLB, POLG2, POU5F1, PRKCB, PRMT1, PRMT5, PSEN1, PTH, PTHLH, PTN, RAG2, RBP1, RBPJ, RDX, RECQL5, RELA, RFX1, RGL3, RHOH, RHOXF2, RHOXF2B, RNMT, RPL10, RPL15.
- SP1 acts on [expression control] RUNX1, RUNX3, RUVBL1, SCARB1, SCARF1, SERPINA1, SERPINB2, SFPQ, SFRP1, SGPP1, SHC1, SHOX, SIAH1, SIN3A, SLC39A5, SLC40A1, SLC5A1, SMARCD2, SMARCE1, SMYD3, SOD1, SP140, SPI1, SPIB, SPIDR, SPRY2, SRCAP, SRPK2, STAP1, STAR, STAT5A, STAT5B, TAF7, TBX15, TCERG1, TCN2, TERT, TFPI2, TGFB1, TGM4, THAP7, THBS1, TIMP1, TIMP2, TLR6, TLR7, TMEM119, TNF, TNFRSF10B, TNFRSF8, TNNC1, TOP2A, TPI1, TTR, UBE2L3, USF3, UTRN, VEGFA, VEGFB, WDTC1, WWOX, YAP1, YES1, ZBTB3, ZBTB5, ZBTB7B, ZMYND8, ZNF131, ZNF175, ZNF280A, ZNF280B, ZNF460, ZNF555, ZNF556, ZNF564, ZNF574, ZNF587, ZNF595, ZNF687, ZNF689, ZNF691, ZNF718, ZNF77, ZNF774, ZNF805.
- SP1 acts on and is acted on by [activation, same complex, same reaction, shared input] EP300.
- SP1 acts on and is acted on by [expression control] SP2.
- SP1 acts on and is inhibited (-) by [activation, expression control, inhibition, same complex, same reaction, shared input] ESR1.
- SP1 acts on and is inhibited (-) by [activation, expression control, inhibition, same complex, shared input] HDAC1, SMAD3, SMAD4.
- SP1 acts on and is inhibited (-) by [activation, expression control, inhibition] E2F6, HBP1, NR0B2.
- SP1 acts on and is inhibited (-) by [activation, inhibition, same complex, same reaction, shared input] MED1, TP53.
- SP1 acts on and is inhibited (-) by [activation, inhibition, same complex, shared input] ZBTB17.
- SP1 acts on and is inhibited (-) by [activation, inhibition] BHLHE22, CITED2, E2F4, E2F7, FOXF1, MAX, NFIA, NFIB, NFIC, NR2F1, NR2F2, POU4F1, PPARGC1A, PRDM8, RB1, RBL1, RBL2, SIRT1, SNAI2, YBX1.
- SP1 acts on and is inhibited (-) by [expression control, inhibition, same complex, shared input] SMAD2.
- SP1 inhibits (-) [inhibition] HOXA7, MYF5, MYF6, MYOD1, TCF3.
- SP1 inhibits (-) and is acted on by [activation, inhibition, same reaction] RXRA.
- SP1 inhibits (-) and is acted on by [activation, inhibition] SRA1.
- SP1 is acted on by [activation, predicted] MAPK14.
- SP1 is acted on by [activation] MAFK, PCF11, PIK3CA, SSU72, SUPT4H1, SUPT5H.
- SP1 is acted on by [expression control, same complex, same reaction, shared input] FOS.
- SP1 is acted on by [expression control, same complex, shared input] NFYA, NFYB.
- SP1 is acted on by [expression control] EGR1, IRF3, PBX3.
- SP1 is functionally linked, without direction, to [expression control, inhibition] MYOG, RARA.
- SP1 is functionally linked, without direction, to [predicted, same reaction] MAPK3.
- SP1 is functionally linked, without direction, to [same complex, same reaction, shared input] ARNT, E2F2, E2F3, POU2F1, TAF9, TBP.
- SP1 is functionally linked, without direction, to [same complex, shared input] CCNT1, CCNT2, CDK7, CDK9, CEBPA, ETS2, FOXM1, GTF2A1, GTF2A2, GTF2B, GTF2E1, GTF2E2, GTF2F1, GTF2F2, JUNB, JUND, NCBP1, NCBP2, NFYC, PHAX, POLR2A, POLR2B, POLR2C, POLR2D, POLR2E, POLR2F, POLR2G, POLR2H, POLR2I, POLR2J, POLR2K, POLR2L, RPAP2, RPRD1A, RPRD1B, RPRD2, SNAPC1, SNAPC2, SNAPC3, SNAPC4, SNAPC5, SREBF1, SRRT, TAF11, TAF13, TAF5, TAF6, TAF8, TP63, USF2, ZEB2.
- SP1 is functionally linked, without direction, to [same reaction] CARM1, CHD9, CREB1, EPAS1, FOXA1, FOXA2, HELZ2, HEYL, HOXC8, ILF3, JMY, KAT2A, MYB, NCOA1, NCOA2, NCOA6, POU4F2, PPP1R13B, SMARCD3, SNAI1, STAT6, TADA2B, TBL1X, TBL1XR1, TGS1, TP53BP2, TP73.
- SP1 is inhibited by (-) [activation, expression control, inhibition] MYC.
- SP1 is inhibited by (-) [inhibition, same complex, same reaction, shared input] TFDP1, TFDP2.